Reaction: UDP (MNXM1102128) + beta-D-ManNAcA-(1->4)-alpha-D-GlcNAc-PP-Und (MNXM1371447) + H(+) (MNXM1) = UDP-N-acetyl-alpha-D-mannosaminouronate (MNXM1105744) + N-acetyl-alpha-D-glucosaminyl-di-trans,octa-cis-undecaprenyl diphosphate (MNXM1363754)
Mass and charge balanced.
Compounds:
- UDP (MNXM1102128; chebi:58223), C9H11N2O12P2, charge -3, SMILES O=C1C=CN([C@@H]2O[C@H](COP(=O)([O-])OP(=O)([O-])[O-])[C@@H](O)[C@H]2O)C(=O)N1
- beta-D-ManNAcA-(1->4)-alpha-D-GlcNAc-PP-Und (MNXM1371447; metacycM:C55-PP-GLCNAC-MANNACA), C71H113N2O18P2, charge -3, SMILES CC(=O)N[C@@H]1[C@H](O[C@H]2[C@H](O)[C@@H](NC(C)=O)[C@@H](OP(=O)([O-])OP(=O)([O-])OC/C=C(/C)CC/C=C(/C)CC/C=C(/C)CC/C=C(/C)CC/C=C(/C)CC/C=C(/C)CC/C=C(/C)CC/C=C(/C)CC/C=C(/C)CC/C=C(/C)CCC=C(C)C)O[C@@H]2CO)O[C@H](C(=O)[O-])[C@@H](O)[C@@H]1O
- H(+) (MNXM1; mnx:PROTON), H, charge 1, SMILES [H+]
- UDP-N-acetyl-alpha-D-mannosaminouronate (MNXM1105744; chebi:70731), C17H22N3O18P2, charge -3, SMILES CC(=O)N[C@@H]1[C@@H](OP(=O)([O-])OP(=O)([O-])OC[C@H]2O[C@@H](N3C=CC(=O)NC3=O)[C@H](O)[C@@H]2O)O[C@H](C(=O)[O-])[C@@H](O)[C@@H]1O
- N-acetyl-alpha-D-glucosaminyl-di-trans,octa-cis-undecaprenyl diphosphate (MNXM1363754; chebi:62959), C63H103NO12P2, charge -2, SMILES CC(=O)N[C@H]1[C@@H](OP(=O)([O-])OP(=O)([O-])OC/C=C(/C)CC/C=C(/C)CC/C=C(/C)CC/C=C(/C)CC/C=C(/C)CC/C=C(/C)CC/C=C(/C)CC/C=C(/C)CC/C=C(\C)CC/C=C(\C)CCC=C(C)C)O[C@H](CO)[C@@H](O)[C@@H]1O

The same reaction in each source database:
- MetaCyc: UDP-N-acetyl-alpha-D-mannosaminuronate + alpha-D-GlcNAc-PP-Und => beta-D-ManNAcA-(1->4)-alpha-D-GlcNAc-PP-Und + UDP + H+
- ModelSEED: Undecaprenyl diphospho N-acetyl-glucosamine + UDP-N-acetyl-D-mannosaminouronate = UDP + Undecaprenyl-diphospho-N-acetylglucosamine-N-acetylmannosaminuronate
- ModelSEED: Undecaprenyl diphospho N-acetyl-glucosamine + UDP-N-acetyl-beta-D-mannosaminouronate = UDP + Undecaprenyl-diphospho-N-acetylglucosamine-N-acetylmannosaminuronate

Names: UDP-N-acetyl-D-mannosaminuronic acid transferase; ACMAMUT; uridine diphosphoacetylmannosaminuronate-acetylglucosaminylpyrophosphorylundecaprenol acetylmannosaminuronosyltransferase; ManNAcA transferase; UDP-N-acetyl-beta-D-mannosaminouronate:lipid I N-acetyl-beta-D-mannosaminouronosyltransferase; UDPMANACATRANS-RXN.c; lipopolysaccharide N-acetylmannosaminouronosyltransferase
EC numbers: 2.4.1.180 (lipopolysaccharide N-acetylmannosaminouronosyltransferase)
Source identifiers: MetaCyc UDPMANACATRANS-RXN, ModelSEED rxn08045, ModelSEED rxn27413
MetaNetX MNXR198273
